Organism: Escherichia coli K-12 MG1655
Source: RegulonDB 14.5
Location: 4080299-4085822, reverse strand
Promoter sequences: the transcription start is the capital letter

Genes in order:
1. fdoG (b3894): formate dehydrogenase O subunit α
2. fdoH (b3893): formate dehydrogenase O subunit β
3. fdoI (b3892): formate dehydrogenase O subunit γ
4. fdhE (b3891): formate dehydrogenase formation protein

Transcription units:
- fdoG, fdoH, fdoI, fdhE; repressed by SdhX. Unrated evidence, PMID 8346018, 24531660.

Operon: fdoGHI-fdhE
